PHB byosynthesis in Synechocystis sp. PCC 6803
Subsystem of iSynCJ816, a genome-scale metabolic model of Synechocystis sp. PCC 6803. It holds 1 reaction and 1 gene.
The model file names no subsystems; reactions are grouped by the subsystem or pathway that their identifiers have in BiGG, VMH, KEGG or MetaCyc, so a group may be only a fragment of its pathway.

reaction | equation | compartment | EC | gene rule | PMID
Acetoacetyl CoA reductase | Acetoacetyl-CoA + H+ + NADPH => (R)-3-Hydroxybutyryl-CoA + NADP+ | cytosol | 1.1.1.36 | SGL_RS08625 | -